Organism: Homo sapiens
Source: CORUM
Cell line: HeLa cells
Purification: coimmunoprecipitation
Reference: PMID 23394947

Subunits (10):
- TRAPPC1 (trafficking protein particle complex subunit 1): Trafficking protein particle complex subunit 1
- TRAPPC10 (trafficking protein particle complex subunit 10): Trafficking protein particle complex subunit 10
- TRAPPC2 (trafficking protein particle complex subunit 2): Trafficking protein particle complex subunit 2
- TRAPPC2L (trafficking protein particle complex subunit 2L): Trafficking protein particle complex subunit 2-like protein
- TRAPPC3 (trafficking protein particle complex subunit 3): Trafficking protein particle complex subunit 3
- TRAPPC4 (trafficking protein particle complex subunit 4): Trafficking protein particle complex subunit 4
- TRAPPC5 (trafficking protein particle complex subunit 5): Trafficking protein particle complex subunit 5
- TRAPPC6A (trafficking protein particle complex subunit 6A): Trafficking protein particle complex subunit 6A
- TRAPPC6B (trafficking protein particle complex subunit 6B): Trafficking protein particle complex subunit 6B
- TRAPPC9 (trafficking protein particle complex subunit 9): Trafficking protein particle complex subunit 9

Complex: mTRAPP II complex
Functions: cilium assembly; vesicle tethering
